MNXR108836: UDPglucuronate beta-D-glucuronosyltransferase(acceptor-unspecific)

Reaction: UDP (MNXM1102128) + H(+) (MNXM1) + 2-methoxy-17beta-estradiol 3-O-(beta-D-glucuronate) (MNXM9851) = UDP-alpha-D-glucuronate (MNXM1104890) + 2-methoxy-17beta-estradiol (MNXM736913)
Mass and charge balanced.
EC numbers: 2.4.1.17 (glucuronosyltransferase)

The same reaction in each source database:
- KEGG R04354 (UDPglucuronate beta-D-glucuronosyltransferase(acceptor-unspecific)): 2-Methoxy-17beta-estradiol + UDP-glucuronate <=> 2-Methoxy-estradiol-17beta 3-glucuronide + UDP
- Rhea 53072: 2-methoxy-17beta-estradiol + UDP-alpha-D-glucuronate = 2-methoxy-17beta-estradiol 3-O-(beta-D-glucuronate) + UDP + H(+)
- ModelSEED rxn03026 (UDPglucuronate beta-D-glucuronosyltransferase(acceptor-unspecific); R04354): UDPglucuronate + 2-Methoxyestradiol-17beta = UDP + 2-Methoxy-estradiol-17beta 3-glucuronide
